wnt11f2 (ZFIN:ZDB-GENE-990603-12)
Organism: Danio rerio
Type: Gene Ontology causal activity model

Annotated activities:
- wnt11f2 acts causally upstream of or within camera-type eye development [mutant phenotype: PMID 9007240]
- wnt11f2 acts causally upstream of or within cell migration involved in gastrulation [mutant phenotype: PMID 15630025]
- wnt11f2 acts causally upstream of or within heart looping [genetic interaction: PMID 20843857]
- wnt11f2 acts causally upstream of or within eye field cell fate commitment involved in camera-type eye formation [mutant phenotype: PMID 15996547]
- wnt11f2 acts causally upstream of or within central nervous system development [mutant phenotype: PMID 9142986]
- wnt11f2 acts causally upstream of or within convergent extension [genetic interaction: PMID 17906624]
- wnt11f2 acts causally upstream of or within non-canonical Wnt signaling pathway [mutant phenotype: PMID 15996547]
- wnt11f2 acts causally upstream of or within convergent extension involved in axis elongation [genetic interaction: PMID 24177263]
- wnt11f2 acts causally upstream of or within establishment of mitotic spindle orientation [mutant phenotype: PMID 15254551]
- wnt11f2 acts causally upstream of or within convergent extension involved in gastrulation [mutant phenotype: PMID 18701549]
- wnt11f2 acts causally upstream of or within regulation of protein kinase activity [mutant phenotype: PMID 17611617]
- wnt11f2 acts causally upstream of or within Kupffer's vesicle development [genetic interaction: PMID 20843857]
- wnt11f2 acts causally upstream of or within not pancreas development [mutant phenotype: PMID 11161572]
- wnt11f2 acts causally upstream of or within negative regulation of canonical Wnt signaling pathway [genetic interaction: PMID 15996547]
- wnt11f2 acts causally upstream of or within gastrulation with mouth forming second [mutant phenotype: PMID 16198297]
- wnt11f2 acts causally upstream of or within cell migration [mutant phenotype: PMID 9142986]
- wnt11f2 acts causally upstream of or within intracellular protein localization [genetic interaction: PMID 17130287]
- wnt11f2 acts causally upstream of or within embryonic eye morphogenesis [genetic interaction: PMID 9142986]
- wnt11f2 acts causally upstream of or within regulation of endocytosis [mutant phenotype: PMID 16198297]
- wnt11f2 acts causally upstream of or within cell-cell adhesion [genetic interaction: PMID 17130287]
- wnt11f2 acts causally upstream of or within mesodermal cell migration [genetic interaction: PMID 18701549]
- wnt11f2 acts causally upstream of or within neural plate morphogenesis [mutant phenotype: PMID 15996547]
- wnt11f2 acts causally upstream of or within mediolateral intercalation [mutant phenotype: PMID 10811221]
- wnt11f2 acts causally upstream of or within heart development [genetic interaction: PMID 15630025]
- wnt11f2 has protein heterodimerization activity; input ror2 [physical interaction: PMID 24928507]
Other statements:
- wnt11f2 (located in plasma membrane) [mutant phenotype: PMID 16198297]